Regulon: ModE regulon
Species: Burkholderia sp. 383
Database: RegPrecise 3
Biological process: Molybdenum homeostasis
Effector: Molybdate
Regulator family: ModE
Regulator locus tag: Bcep18194_B2239
Regulog: ModE - Burkholderia
Regulator type: Transcription factor
Regulation mode: repressor (activator)
Size: 3 genes in 1 operons
Method: comparative genomics reconstruction; positions are relative to the first gene's start codon

Regulated operons:
Operon modA-modB-modC
  Site: CGTTATAACCCGCCCTATATTACG at 17 (score 6.2)
  modA (Bcep18194_B2236): Molybdate ABC transporter, substrate-binding protein
  modB (Bcep18194_B2237): Molybdate ABC transporter, permease protein
  modC (Bcep18194_B2238): Molybdate ABC transporter, ATP-binding protein
